NCAPD2 (non-SMC condensin I complex, subunit D2)
Signalling relations curated in SPIKE. Organism: Homo sapiens.

Member of: Condensin (complex); Condensin II (complex); Condensin I  (complex)
Upstream: E2F2 activates (+) NCAPD2 by transcription regulation. Generated from Curie catalysis cre1027 and reaction () [Calzone 2008, PMID 18319725]
Upstream: E2F3 activates (+) NCAPD2 by transcription regulation. Generated from Curie catalysis cre1061 and reaction () [Calzone 2008, PMID 18319725]
Upstream: E2F1 activates (+) NCAPD2 by transcription regulation. Generated from Curie catalysis cre931 and reaction (re931) [Calzone 2008, PMID 18319725]
Upstream: ATM regulates (effect not stated) NCAPD2 by phosphorylation [Matsuoka 2007, PMID 17525332]
Interacts with: NCAPG (IP) [PMID 17268547]; NCAPH (IP) [PMID 17268547]; SMC2 (IP) [PMID 17268547]